Regulator: HDAC2 (histone deacetylase 2)
Species: Homo sapiens
Database: CollecTRI2
Regulator class: candidate transcription cofactor
Content: signed links from curated resources and from text mining of abstracts (ExTRI2); counts in brackets are statements of an increase or a decrease

Activated targets (110):
- ABCB1 (ATP binding cassette subfamily B member 1): ExTRI2 (6 up, 1 down); PMID 30465789, 28962688, 35753429, 26846508
- ACHE (acetylcholinesterase (Yt blood group)): ExTRI2; PMID 34655688
- ACKR3 (atypical chemokine receptor 3): ExTRI2 (4 up, 0 down); PMID 36179603
- ACTA1 (actin alpha 1, skeletal muscle): ExTRI2; PMID 22239687, 27571418
- AGT (angiotensinogen): ExTRI2; PMID 37244179
- AKT1 (AKT serine/threonine kinase 1): ExTRI2 (5 up, 1 down); PMID 24448241, 26962001, 34111829, 31009642, 24788349, 28737824
- ALOX5 (arachidonate 5-lipoxygenase): ExTRI2, TRRUST (2 up, 0 down); PMID 21883892
- ANO1 (anoctamin 1): ExTRI2; PMID 25232193
- APP (amyloid beta precursor protein): ExTRI2; PMID 28202389
- ATM (ATM serine/threonine kinase): ExTRI2; PMID 23939379
- AURKA (aurora kinase A): ExTRI2; PMID 28028031
- BRCA1 (BRCA1 DNA repair associated): ExTRI2; PMID 28030834
- CAMK2A (calcium/calmodulin dependent protein kinase II alpha): ExTRI2; PMID 24606669
- CAPN2 (calpain 2): ExTRI2; PMID 31634637
- CASP1 (caspase 1): ExTRI2; PMID 36622073
- CBX5 (chromobox 5): ExTRI2; PMID 26683361
- CCL7 (C-C motif chemokine ligand 7): ExTRI2; PMID 37021908
- CCND1 (cyclin D1): ExTRI2 (8 up, 4 down); PMID 37401867, 35286011, 16985053, 21465537, 22932458, 22132221, 23159608, 22492270 and 4 more
- CCNE2 (cyclin E2): ExTRI2; PMID 22492270
- CCR4 (C-C motif chemokine receptor 4): ExTRI2; PMID 29025909
- CD274 (CD274 molecule): ExTRI2 (7 up, 0 down); PMID 34365463, 31985048
- CDH13 (cadherin 13): ExTRI2; PMID 16537533
- CDK2 (cyclin dependent kinase 2): ExTRI2 (4 up, 1 down); PMID 22932458, 22492270, 22132221, 30916359, 24965412
- CDK4 (cyclin dependent kinase 4): ExTRI2; PMID 22132221
- CDK6 (cyclin dependent kinase 6): ExTRI2; PMID 35286011
- CDKN2D (cyclin dependent kinase inhibitor 2D): ExTRI2; PMID 15107822
- CHEK1 (checkpoint kinase 1): ExTRI2; PMID 28030834
- CLDN1 (claudin 1): ExTRI2; PMID 19881542
- CSF1 (colony stimulating factor 1): ExTRI2 (2 up, 0 down); PMID 19906951
- CTNNB1 (catenin beta 1): ExTRI2 (2 up, 1 down); PMID 30090184, 30958531, 36622073
- CXCL10 (C-X-C motif chemokine ligand 10): ExTRI2 (2 up, 0 down); PMID 33926524
- CXCL12 (C-X-C motif chemokine ligand 12): ExTRI2; PMID 28923781
- CYBB (cytochrome b-245 beta chain): ExTRI2; PMID 28683591
- CYP1A1 (cytochrome P450 family 1 subfamily A member 1): ExTRI2; PMID 36948362
- DAPK1 (death associated protein kinase 1): ExTRI2; PMID 36809248, 22096027
- DBH (dopamine beta-hydroxylase): ExTRI2; PMID 14512028
- DLGAP3 (DLG associated protein 3): ExTRI2; PMID 27668390
- DNMT3B (DNA methyltransferase 3 beta): ExTRI2 (4 up, 0 down); PMID 36267089, 37593015
- EDN1 (endothelin 1): ExTRI2; PMID 31843983
- ERBB2 (erb-b2 receptor tyrosine kinase 2): ExTRI2 (2 up, 0 down); PMID 27065318, 28288133
- ESR1 (estrogen receptor 1): ExTRI2; PMID 18316616
- FAS (Fas cell surface death receptor): ExTRI2; PMID 26458736, 24958469
- FGB (fibrinogen beta chain): ExTRI2; PMID 7740480
- FOS (Fos proto-oncogene, AP-1 transcription factor subunit): ExTRI2 (4 up, 2 down); PMID 32145408, 24606669, 26846508, 26998823, 31796106, 19729656, 24919190
- GADD45A (growth arrest and DNA damage inducible alpha): ExTRI2; PMID 20190809, 23939379
- GLI2 (GLI family zinc finger 2): ExTRI2; PMID 33629464
- GRIN2A (glutamate ionotropic receptor NMDA type subunit 2A): ExTRI2; PMID 24606669, 31056842
- GRIN2B (glutamate ionotropic receptor NMDA type subunit 2B): ExTRI2; PMID 31056842, 24606669
- HDAC9 (histone deacetylase 9): ExTRI2; PMID 12176973
- HIF1A (hypoxia inducible factor 1 subunit alpha): ExTRI2 (4 up, 3 down); PMID 35499365, 37584455, 21224215, 36222945, 27714131, 24390319, 21332579
- HMOX1 (heme oxygenase 1): ExTRI2; PMID 30063937
- HTT (huntingtin): ExTRI2; PMID 32990597
- IKBKB (inhibitor of nuclear factor kappa B kinase subunit beta): ExTRI2; PMID 30706385
- IL18 (interleukin 18): ExTRI2; PMID 36622073
- IL1B (interleukin 1 beta): ExTRI2 (3 up, 2 down); PMID 36147686, 36622073, 33415668, 35982796, 29257262
- IL6 (interleukin 6): ExTRI2 (9 up, 2 down); PMID 30706385, 26287468, 20185820, 37026209, 37082996, 33415668, 29257262, 35222229
- IRF1 (interferon regulatory factor 1): ExTRI2 (4 up, 0 down); PMID 32517688, 21200019
- ITGAV (integrin subunit alpha V): ExTRI2; PMID 30215728
- JUN (Jun proto-oncogene, AP-1 transcription factor subunit): ExTRI2 (3 up, 2 down); PMID 29344006, 30207412, 26846508, 15994313
- KCNH2 (potassium voltage-gated channel subfamily H member 2): ExTRI2 (3 up, 0 down); PMID 34186046, 35840042
- KCNN4 (potassium calcium-activated channel subfamily N member 4): ExTRI2 (2 up, 0 down); PMID 30262728, 27069638
- KCNV2 (potassium voltage-gated channel modifier subfamily V member 2): ExTRI2; PMID 34186046
- KLF5 (KLF transcription factor 5): ExTRI2; PMID 32758486
- LOX (lysyl oxidase): ExTRI2; PMID 21224215
- MDM2 (MDM2 proto-oncogene): ExTRI2 (5 up, 0 down); PMID 31620242, 25605253, 30818224
- MEF2C (myocyte enhancer factor 2C): ExTRI2; PMID 32499679
- MKI67 (marker of proliferation Ki-67): ExTRI2; PMID 23744762
- MMP2 (matrix metallopeptidase 2): ExTRI2 (4 up, 0 down); PMID 23544610, 22932408, 27714131
- MMP9 (matrix metallopeptidase 9): ExTRI2 (3 up, 2 down); PMID 12431981, 23544610, 33209883, 22932408, 27714131
- MTOR (mechanistic target of rapamycin kinase): ExTRI2; PMID 27048565
- MUC2 (mucin 2, oligomeric mucus/gel-forming): ExTRI2; PMID 17471237
- MUC5B (mucin 5B, oligomeric mucus/gel-forming): ExTRI2; PMID 17471237
- NEDD4 (NEDD4 E3 ubiquitin protein ligase): ExTRI2; PMID 26888924
- NFE2L2 (NFE2 like bZIP transcription factor 2): ExTRI2 (3 up, 0 down); PMID 21320471, 26557973, 34423867
- NOS2 (nitric oxide synthase 2): ExTRI2; PMID 30207412, 23824843, 12138131
- NOX4 (NADPH oxidase 4): ExTRI2; PMID 28683591
- NPPA (natriuretic peptide A): ExTRI2 (2 up, 0 down); PMID 25380525
- NPPB (natriuretic peptide B): ExTRI2 (3 up, 0 down); PMID 25380525, 19139378
- NR3C1 (nuclear receptor subfamily 3 group C member 1): ExTRI2 (2 up, 1 down); PMID 27982079, 34915624, 22005302
- NRN1 (neuritin 1): ExTRI2; PMID 24606669
- PARP1 (poly(ADP-ribose) polymerase 1): ExTRI2; PMID 24841412
- PDK1 (pyruvate dehydrogenase kinase 1): ExTRI2 (3 up, 0 down); PMID 35892859
- PFKFB3 (6-phosphofructo-2-kinase/fructose-2,6-biphosphatase 3): ExTRI2; PMID 35499365
- PGR (progesterone receptor): ExTRI2; PMID 18316616
- PKM (pyruvate kinase M1/2): ExTRI2 (2 up, 0 down); PMID 35764883
- POU3F1 (POU class 3 homeobox 1): ExTRI2; PMID 28139683
- POU5F1 (POU class 5 homeobox 1): ExTRI2; PMID 37066171
- RAD51 (RAD51 recombinase): ExTRI2 (3 up, 0 down); PMID 36793108, 26980768, 28560068, 28030834
- RARB (retinoic acid receptor beta): ExTRI2 (2 up, 0 down); PMID 23940731
- RELA (RELA proto-oncogene, NF-kB subunit): ExTRI2; PMID 27665474
- ROBO4 (roundabout guidance receptor 4): ExTRI2; PMID 33955828
- RRM2B (ribonucleotide reductase regulatory TP53 inducible subunit M2B): ExTRI2; PMID 23939379
- RSAD2 (radical S-adenosyl methionine domain containing 2): ExTRI2; PMID 28769891
- SLC16A1 (solute carrier family 16 member 1): ExTRI2 (3 up, 0 down); PMID 29184483
- SLC2A4 (solute carrier family 2 member 4): ExTRI2; PMID 25232145, 24958469
- SLC6A4 (solute carrier family 6 member 4): ExTRI2; PMID 23195070
- SMAD3 (SMAD family member 3): ExTRI2; PMID 24841412
- SMARCA2 (SWI/SNF related BAF chromatin remodeling complex subunit ATPase 2): ExTRI2; PMID 23359715, 23524580
- SMOC2 (SPARC related modular calcium binding 2): ExTRI2; PMID 38173203
- SNAI1 (snail family transcriptional repressor 1): ExTRI2 (3 up, 0 down); PMID 24448241, 36400181
- SOX2 (SRY-box transcription factor 2): ExTRI2; PMID 37066171
- SREBF1 (sterol regulatory element binding transcription factor 1): ExTRI2; PMID 24958469
- SS18 (SS18 subunit of BAF chromatin remodeling complex): ExTRI2; PMID 34027048
- TGFBR1 (transforming growth factor beta receptor 1): ExTRI2; PMID 32199975
- TNF (tumor necrosis factor): ExTRI2 (4 up, 4 down); PMID 29344006, 30207412, 30358442, 36147686, 29896413, 33415668, 29257262
- USP5 (ubiquitin specific peptidase 5): ExTRI2 (2 up, 0 down); PMID 34423867
- VEGFA (vascular endothelial growth factor A): ExTRI2, TRRUST (2 up, 1 down); PMID 23926105, 21224215, 21860419, 27714131
- WNT3A (Wnt family member 3A): ExTRI2; PMID 36622073
- WNT5A (Wnt family member 5A): ExTRI2; PMID 36622073
- YY1 (YY1 transcription factor): ExTRI2; PMID 37163306

Repressed targets (221):
- ABCA1 (ATP binding cassette subfamily A member 1): ExTRI2 (0 up, 3 down); PMID 28002023
- ABCC2: ExTRI2; PMID 22154511
- ABCG2: ExTRI2; PMID 33082288, 33543840
- ACAN: ExTRI2 (2 up, 1 down); PMID 19561124, 37131076
- ACTG2: ExTRI2; PMID 19553350
- ALKBH5: ExTRI2; PMID 37310898
- ALOX15: ExTRI2; PMID 19198625
- AMH (anti-Mullerian hormone): ExTRI2; PMID 30060157
- APAF1: ExTRI2, TRRUST (1 up, 2 down); PMID 18834886, 34082029
- ARG2: ExTRI2 (0 up, 3 down); PMID 24833798, 26551598
- ARID1A: ExTRI2; PMID 34586697
- ASS1: ExTRI2 (1 up, 2 down); PMID 28883660
- BAX: ExTRI2 (0 up, 4 down); PMID 29158005, 22492270, 33750441, 28123574
- BBC3: ExTRI2 (1 up, 1 down); PMID 20190809, 32517688, 26194454
- BCL2: ExTRI2 (2 up, 4 down); PMID 36267089, 26728277, 15713621, 33750441, 22492270, 29158005, 25423137
- BCL2A1: ExTRI2; PMID 19561124
- BDNF: ExTRI2 (3 up, 6 down); PMID 28274822, 26921097, 32811822, 30504275, 27253067, 25242807, 34101131, 30483749 and 6 more
- BGLAP: ExTRI2 (1 up, 1 down); PMID 30841579, 24105979, 24375853
- BMP7: ExTRI2, TRRUST (1 up, 7 down); PMID 17452977, 34082508, 29072686, 27145860
- CACNA2D1: ExTRI2; PMID 36257688
- CASP3: ExTRI2 (1 up, 1 down); PMID 22932408, 33750441
- CASP8: ExTRI2; PMID 29158005
- CASP9: ExTRI2; PMID 22932408
- CBR1: ExTRI2 (0 up, 2 down); PMID 19010907
- CCL2: ExTRI2, TRRUST (2 up, 1 down); PMID 22679019, 27967209
- CCN2: ExTRI2 (0 up, 6 down); PMID 37312162
- CCNE1: ExTRI2, TRRUST (0 up, 4 down); PMID 22214847, 28460453
- CCNG2: ExTRI2 (0 up, 4 down); PMID 20697349
- CD1D: ExTRI2, TRRUST; PMID 22419072, 27614429
- CD27: ExTRI2; PMID 24120360
- CD8A: ExTRI2; PMID 24681565
- CD8B: ExTRI2; PMID 24681565
- CDH1: ExTRI2, TRRUST (4 up, 25 down); PMID 19706751, 20714342, 21685935, 38143381, 37495623, 22147512, 34242623, 26549030 and 12 more
- CDKN1A: ExTRI2, TRRUST (1 up, 28 down); PMID 20190809, 30109767, 28791750, 19531758, 34113097, 36147686, 19276356, 22492270 and 21 more
- CDKN1B: ExTRI2 (0 up, 2 down); PMID 28791750, 21465537
- CDKN1C: ExTRI2 (0 up, 2 down); PMID 28791750, 21465537
- CDKN2A: ExTRI2 (0 up, 7 down); PMID 30790400, 19531758, 23175521, 22132221, 30363984
- CDKN2B: ExTRI2; PMID 28791750
- CDKN2C: ExTRI2; PMID 28791750
- CEBPA: ExTRI2; PMID 25203139
- CIITA: ExTRI2 (1 up, 1 down); PMID 12697811, 19041327
- COL1A1 (collagen type I alpha 1 chain): ExTRI2 (1 up, 1 down); PMID 32104288, 24077965
- COL1A2: ExTRI2, TRRUST (0 up, 2 down); PMID 16464847, 24709079
- COMP: ExTRI2; PMID 19561124
- CORO1A: ExTRI2; PMID 20194438
- CSF2: ExTRI2 (0 up, 2 down); PMID 16380507, 11395507
- CX3CL1: ExTRI2; PMID 26864305
- CXCL3 (C-X-C motif chemokine ligand 3): ExTRI2 (0 up, 2 down); PMID 29344006
- CXCL8: ExTRI2, TRRUST (1 up, 4 down); PMID 19411311, 11564889, 26044852, 29050320, 30873037, 25500537, 29098400
- CYP7A1 (cytochrome P450 family 7 subfamily A member 1): ExTRI2; PMID 23626788, 25066374
- DBN1: ExTRI2; PMID 31515501
- DDC: ExTRI2; PMID 32522342
- DNMT1: TRRUST; PMID 22328086
- DPT: ExTRI2; PMID 19561124
- DUSP1: ExTRI2 (0 up, 2 down); PMID 31267372, 34077868
- EGLN1: ExTRI2; PMID 33601056
- EGR1: ExTRI2 (2 up, 4 down); PMID 30776024, 26300473, 24606669, 28289178, 24919190
- EGR2 (early growth response 2): ExTRI2; PMID 26300473
- EGR3: ExTRI2 (0 up, 2 down); PMID 26300473
- EHMT2: ExTRI2; PMID 26888924
- EIF2AK3: ExTRI2 (0 up, 2 down); PMID 37160584
- ELK1 (ETS transcription factor ELK1): ExTRI2 (0 up, 3 down); PMID 36107384, 15920481
- ELOVL4 (ELOVL fatty acid elongase 4): ExTRI2; PMID 34333551
- EPHB2: ExTRI2; PMID 36321664
- EZH2: ExTRI2; PMID 29590609
- FBP1: ExTRI2; PMID 28262837
- FBXO32: ExTRI2 (0 up, 2 down); PMID 36147686, 34113097
- FN1 (fibronectin 1): ExTRI2 (1 up, 1 down); PMID 27665474, 27571418, 19553350
- FOSB: ExTRI2 (1 up, 2 down); PMID 26300473, 21258411
- FOSL2 (FOS like 2, AP-1 transcription factor subunit): ExTRI2 (0 up, 2 down); PMID 26300473
- FOXA3: ExTRI2; PMID 35764883
- FOXF1: ExTRI2; PMID 32758486
- FOXO1: ExTRI2 (0 up, 2 down); PMID 26962001
- FOXO3: ExTRI2 (4 up, 4 down); PMID 37160584, 28683591, 36156740, 36592235, 23223453
- GAD2: ExTRI2 (1 up, 1 down); PMID 31024248
- GATA4: ExTRI2; PMID 20833366
- GLP1R: ExTRI2; PMID 30510243
- GLRX (glutaredoxin): ExTRI2 (0 up, 3 down); PMID 34077868
- GPR183: ExTRI2; PMID 25176650
- GRM2: ExTRI2, TRRUST; PMID 22864611
- H19: ExTRI2 (0 up, 4 down); PMID 33267897
- HAVCR1: ExTRI2; PMID 36640195
- HBEGF: ExTRI2; PMID 30285805
- HBG1: ExTRI2 (0 up, 3 down); PMID 25808664, 26603726, 16849648
- HDAC11: ExTRI2; PMID 26721795
- HDAC3: ExTRI2; PMID 23926105, 26721795
- HDAC4: ExTRI2; PMID 27571418, 26721795
- HDAC7: ExTRI2; PMID 26721795
- HDAC8: ExTRI2; PMID 26721795
- HNF4A: ExTRI2 (0 up, 3 down); PMID 34586697
- HOXA11: ExTRI2; PMID 16963455
- HPGD: SIGNOR (0 up, 3 down); PMID 19010907
- HSD3B1: ExTRI2; PMID 30821590
- ID1: ExTRI2; PMID 36240996
- IFNB1 (interferon beta 1): ExTRI2 (0 up, 2 down); PMID 36173315
- IGF1: ExTRI2, TRRUST; PMID 18193094, 23463510
- IL13 (interleukin 13): ExTRI2; PMID 12932361
- IL17A: ExTRI2 (0 up, 6 down); PMID 30375383, 29113816, 30407865
- IL1A: ExTRI2 (0 up, 2 down); PMID 17312152
- IL2RA: ExTRI2; PMID 24120360
- INPP5E: ExTRI2; PMID 23443536
- INPP5F: ExTRI2; PMID 31281447
- KLF4: TRRUST; PMID 19486889
- LCLAT1: ExTRI2; PMID 26604221
- LPL: ExTRI2 (0 up, 2 down); PMID 32477101, 29386999
- LTBP1: ExTRI2 (0 up, 3 down); PMID 18508077
- MAGEA11: ExTRI2; PMID 29423052
- MAT1A: ExTRI2 (0 up, 3 down); PMID 37230466
- MDM4: ExTRI2; PMID 22154511
- MET: ExTRI2; PMID 17952115
- MFN2: ExTRI2; PMID 30028551
- MGMT: ExTRI2; PMID 30542120
- MIR125A: ExTRI2 (0 up, 2 down); PMID 35060363
- MIR148A: ExTRI2 (0 up, 3 down); PMID 35892859
- MIR182: ExTRI2; PMID 26858310
- MIR183: ExTRI2 (1 up, 5 down); PMID 23625969, 33164209, 27239679
- MIR200C: ExTRI2; PMID 25791170
- MIR223: ExTRI2; PMID 35698848
- MIR22HG: ExTRI2 (0 up, 2 down); PMID 33718133
- MIR29A: ExTRI2 (0 up, 2 down); PMID 32477101, 29386999
- MIR3189: ExTRI2; PMID 35260183
- MIR320A: ExTRI2; PMID 33294796
- MIR342 (microRNA 342): ExTRI2; PMID 32758486
- MLIP: ExTRI2; PMID 20571512
- MMP12: ExTRI2; PMID 33209883
- MMP14: ExTRI2; PMID 33267897
- MORF4L1: ExTRI2 (1 up, 1 down); PMID 24451372
- MSH3: ExTRI2; PMID 27832326
- MT1X (metallothionein 1X): ExTRI2; PMID 23223453
- MUC5AC: ExTRI2, TRRUST (1 up, 6 down); PMID 22798432, 33510050, 25809288
- MVP: ExTRI2; PMID 21344396
- MYC: ExTRI2, TRRUST (1 up, 1 down); PMID 20493879, 23498780, 37401867, 17287852
- NANOG: ExTRI2 (1 up, 3 down); PMID 33668324, 37066171
- NFKBIA: ExTRI2; PMID 15811852
- NLGN1 (neuroligin 1): ExTRI2; PMID 31311385, 24441681
- NLRP3: ExTRI2 (1 up, 2 down); PMID 35982796, 36622073, 36640195, 33431796
- NPR1: ExTRI2; PMID 24451378
- NPY: ExTRI2; PMID 24528596
- NR4A1: ExTRI2; PMID 23831020
- NR5A1: ExTRI2; PMID 30821590
- NTRK1: ExTRI2; PMID 17353261, 31648544
- PDGFRB: ExTRI2 (1 up, 1 down); PMID 34903606, 29845424, 32203934
- PGP: ExTRI2 (1 up, 3 down); PMID 28962688, 22154511, 26846508
- PHB1: TRRUST; PMID 21152868
- PIK3IP1: ExTRI2; PMID 29590609
- PLEKHG5: ExTRI2 (1 up, 1 down); PMID 37248230
- PLIN1: ExTRI2; PMID 32110804
- PMAIP1: ExTRI2 (1 up, 2 down); PMID 19528037, 34082029
- POMC: ExTRI2 (0 up, 3 down); PMID 17043312, 24506071
- POU4F1: ExTRI2 (0 up, 2 down); PMID 35055045
- PPARGC1A: ExTRI2; PMID 36401579
- PPP2R3A: ExTRI2; PMID 29472538
- PREX1 (phosphatidylinositol-3,4,5-trisphosphate dependent Rac exchange factor 1): ExTRI2 (0 up, 2 down); PMID 21636851
- PRKCD: ExTRI2; PMID 24449838
- PTCH1 (patched 1): ExTRI2; PMID 33629464, 30582981
- PTEN (phosphatase and tensin homolog): ExTRI2 (2 up, 5 down); PMID 28737824, 24788349, 32378450, 28235656
- PTPA (protein phosphatase 2 phosphatase activator): ExTRI2; PMID 29472538
- PYCARD: ExTRI2; PMID 36640195
- RASAL1: ExTRI2; PMID 26815200
- RB1: ExTRI2; PMID 32826342
- RCC1: ExTRI2; PMID 36849955
- RECK: ExTRI2; PMID 27714131
- REG1B: ExTRI2 (0 up, 2 down); PMID 24525021
- RELN: ExTRI2; PMID 35622272
- REST: ExTRI2 (0 up, 2 down); PMID 37543278, 33630168
- RNASE1 (ribonuclease A family member 1, pancreatic): ExTRI2 (0 up, 4 down); PMID 33178683, 31039328
- RNF144A: ExTRI2; PMID 22184113
- RUNX2: ExTRI2; PMID 31657882, 27072078
- S1PR1: ExTRI2; PMID 25176650
- SCN5A: ExTRI2; PMID 28785170
- SDHB: ExTRI2; PMID 33248263
- SERPINE1: ExTRI2 (1 up, 4 down); PMID 29344006, 36183130, 23558707, 20300292, 34314854
- SH3GLB1: ExTRI2 (1 up, 5 down); PMID 30028551
- SI: ExTRI2; PMID 24040068
- SIRT3: ExTRI2; PMID 33115805
- SIRT7: ExTRI2; PMID 33558457
- SLC12A5: ExTRI2 (1 up, 3 down); PMID 31024248, 29482000, 35595036
- SLC1A2 (solute carrier family 1 member 2): ExTRI2 (0 up, 6 down); PMID 32617311, 34333051, 35877665, 32847971
- SLC23A2: ExTRI2 (1 up, 1 down); PMID 36096242
- SLC2A1: ExTRI2; PMID 27935189
- SLC2A3: ExTRI2 (1 up, 2 down); PMID 35260183
- SLC8A1: ExTRI2; PMID 25972164
- SMAD7: ExTRI2 (1 up, 2 down); PMID 36622073, 27396813
- SNAI2: ExTRI2, TRRUST, SIGNOR (2 up, 7 down); PMID 23836662, 26934447, 31165775, 25434997, 36400181
- SNRK: ExTRI2; PMID 36640195
- SOD2: ExTRI2; PMID 30217947
- SOX10: ExTRI2; PMID 25241747
- SOX11: ExTRI2 (1 up, 1 down); PMID 30530749
- SOX8: ExTRI2; PMID 25241747
- SP1: TRRUST; PMID 21636851
- SP7: ExTRI2; PMID 30536618
- SPHK2: ExTRI2; PMID 20051592
- STAR: ExTRI2; PMID 16109738
- STAT1: ExTRI2; PMID 38008034
- STAT3 (signal transducer and activator of transcription 3): ExTRI2 (1 up, 1 down); PMID 21465537, 21957129
- STX1A: ExTRI2; PMID 26391271
- SYN1: ExTRI2; PMID 29520110
- SYTL1: ExTRI2; PMID 36107384
- TAGLN: ExTRI2 (0 up, 2 down); PMID 22811558, 19486889
- TAS2R64P (taste 2 receptor member 64, pseudogene): ExTRI2; PMID 21965678
- TGFA: ExTRI2 (1 up, 2 down); PMID 24595367
- TGFB1: ExTRI2; PMID 33209883
- TGFBR2 (transforming growth factor beta receptor 2): ExTRI2, TRRUST (0 up, 3 down); PMID 19088080
- THBS1: ExTRI2 (0 up, 4 down); PMID 27641328, 37543278
- TIMP2 (TIMP metallopeptidase inhibitor 2): ExTRI2; PMID 25153068
- TMEFF2: ExTRI2; PMID 24919179
- TNFRSF10A: ExTRI2; PMID 20398369
- TNFRSF10B: ExTRI2 (0 up, 2 down); PMID 29158005, 20398369
- TNFSF10: ExTRI2, TRRUST; PMID 23630076
- TNFSF15: ExTRI2; PMID 34974051
- TP53: ExTRI2 (10 up, 16 down); PMID 35338123, 20534591, 28791750, 34113097, 19531758, 36147686, 25704882, 17409421 and 14 more
- TP53INP1: ExTRI2 (0 up, 3 down); PMID 24952595
- TRIM63: ExTRI2 (0 up, 2 down); PMID 36147686, 34113097
- TRPC6: ExTRI2; PMID 23525112, 24165580
- TWIST1 (twist family bHLH transcription factor 1): ExTRI2, TRRUST, SIGNOR (0 up, 5 down); PMID 23836662
- TXNIP (thioredoxin interacting protein): ExTRI2; PMID 20680488
- ULK1: ExTRI2; PMID 33431796
- USP11 (ubiquitin specific peptidase 11): ExTRI2; PMID 31993801
- WEE1: ExTRI2; PMID 30754676
- YTHDC1: ExTRI2; PMID 35974388
- ZEB1: ExTRI2 (1 up, 1 down); PMID 31639340

Targets with no sign in the literature, given a positive sign by the database's default rules (72):
- MAPRE1 (microtubule associated protein RP/EB family member 1): ExTRI2; PMID 33967268
- BUB1B (BUB1 mitotic checkpoint serine/threonine kinase B): ExTRI2; PMID 36577966
- MME (membrane metalloendopeptidase): ExTRI2; PMID 32644062
- VIM (vimentin): ExTRI2; PMID 27571418
- TJP1 (tight junction protein 1): ExTRI2; PMID 30090184
- ADNP (activity dependent neuroprotector homeobox): ExTRI2; PMID 33967268
- OPRM1 (opioid receptor mu 1): ExTRI2; PMID 18950606, 23485395
- ATP2A3 (ATPase sarcoplasmic/endoplasmic reticulum Ca2+ transporting 3): ExTRI2; PMID 31173924
- INPP5J (inositol polyphosphate-5-phosphatase J): ExTRI2; PMID 23443536
- PDGFRA (platelet derived growth factor receptor alpha): ExTRI2; PMID 34903606
- NOS3 (nitric oxide synthase 3): ExTRI2; PMID 25655932
- TSPO (translocator protein): ExTRI2; PMID 33216461
- MCL1 (MCL1 apoptosis regulator, BCL2 family member): ExTRI2; PMID 24234443
- TRPC3 (transient receptor potential cation channel subfamily C member 3): ExTRI2; PMID 24165580
- NRBP2 (nuclear receptor binding protein 2): ExTRI2; PMID 35491849
- SCN2A (sodium voltage-gated channel alpha subunit 2): ExTRI2; PMID 14561745
- AGTR2 (angiotensin II receptor type 2): ExTRI2; PMID 32791177
- FCGR3A (Fc gamma receptor IIIa): ExTRI2; PMID 32239566
- FSD1 (fibronectin type III and SPRY domain containing 1): ExTRI2; PMID 22968481
- GRIA2 (glutamate ionotropic receptor AMPA type subunit 2): ExTRI2; PMID 29520110, 24239129
- TH (tyrosine hydroxylase): ExTRI2; PMID 34812056, 23220178
- CX3CR1 (C-X3-C motif chemokine receptor 1): ExTRI2; PMID 33849645
- OCLN (occludin): ExTRI2; PMID 37795615
- CAD (carbamoyl-phosphate synthetase 2, aspartate transcarbamylase, and dihydroorotase): TRRUST; PMID 14559996
- MMP1 (matrix metallopeptidase 1): ExTRI2; PMID 24973648
- EGFR (epidermal growth factor receptor): ExTRI2; PMID 34903606
- BIRC5 (baculoviral IAP repeat containing 5): ExTRI2; PMID 34798471
- PCNT (pericentrin): ExTRI2; PMID 36774386
- MYCN (MYCN proto-oncogene, bHLH transcription factor): ExTRI2, TRRUST; PMID 15382088
- TNFSF9 (TNF superfamily member 9): ExTRI2; PMID 26458736
- GDNF (glial cell derived neurotrophic factor): ExTRI2; PMID 23012885, 21778236
- CD86 (CD86 molecule): ExTRI2; PMID 32572241
- DLG4 (discs large MAGUK scaffold protein 4): ExTRI2; PMID 29520110, 27668390
- NOL3 (nucleolar protein 3): ExTRI2; PMID 26141855
- HUWE1 (HECT, UBA and WWE domain containing E3 ubiquitin protein ligase 1): ExTRI2; PMID 30818224
- DELEC1 (deleted in esophageal cancer 1): TRRUST; PMID 21317427
- GABRA1 (gamma-aminobutyric acid type A receptor subunit alpha1): ExTRI2; PMID 29520058
- SFRP1 (secreted frizzled related protein 1): ExTRI2; PMID 21778236
- IL21 (interleukin 21): ExTRI2; PMID 30059018
- GRIA1 (glutamate ionotropic receptor AMPA type subunit 1): ExTRI2; PMID 29520110, 24239129
- SIRT1 (sirtuin 1): ExTRI2; PMID 33967268
- LHCGR (luteinizing hormone/choriogonadotropin receptor): ExTRI2; PMID 12943729
- PEG3 (paternally expressed 3): ExTRI2; PMID 26586441
- SOX9 (SRY-box transcription factor 9): ExTRI2; PMID 27072078
- TUBGCP2 (tubulin gamma complex component 2): ExTRI2; PMID 36774386
- VHL (von Hippel-Lindau tumor suppressor): ExTRI2; PMID 30796006
- EPB42 (erythrocyte membrane protein band 4.2): ExTRI2; PMID 16800816
- EIF6 (eukaryotic translation initiation factor 6): ExTRI2; PMID 34403101
- CKM (creatine kinase, M-type): ExTRI2; PMID 25329411
- CREBBP (CREB binding lysine acetyltransferase): ExTRI2; PMID 16287980
- IGF2R (insulin like growth factor 2 receptor): ExTRI2; PMID 26586441
- AK6 (adenylate kinase 6): ExTRI2; PMID 15477762
- DCTN6 (dynactin subunit 6): ExTRI2; PMID 28839465, 31727867
- SYP (synaptophysin): ExTRI2; PMID 29520110, 32847971
- TP63 (tumor protein p63): ExTRI2, TRRUST; PMID 21317427, 21093383
- ACE2 (angiotensin converting enzyme 2): ExTRI2; PMID 32511627, 32526012
- VDAC1 (voltage dependent anion channel 1): ExTRI2; PMID 30796006
- CYP26A1 (cytochrome P450 family 26 subfamily A member 1): ExTRI2; PMID 24821725
- MIR200A (microRNA 200a): ExTRI2; PMID 23975430
- PRL (prolactin): ExTRI2; PMID 15731170
- HOXA1 (homeobox A1): ExTRI2; PMID 24821725
- SGK1 (serum/glucocorticoid regulated kinase 1): ExTRI2; PMID 33750441
- TESC (tescalcin): ExTRI2; PMID 31002343
- EGF (epidermal growth factor): ExTRI2; PMID 23463510
- SLC17A6 (solute carrier family 17 member 6): ExTRI2; PMID 32847971
- MFF (mitochondrial fission factor): ExTRI2; PMID 30028551
- EIF5 (eukaryotic translation initiation factor 5): ExTRI2; PMID 34403101
- NEUROG2 (neurogenin 2): ExTRI2; PMID 30709655
- MIR141 (microRNA 141): ExTRI2; PMID 23975430
- GSK3B (glycogen synthase kinase 3 beta): ExTRI2; PMID 17322895, 31009642
- FGF10 (fibroblast growth factor 10): ExTRI2; PMID 23463510
- ANGPT1 (angiopoietin 1): ExTRI2; PMID 37795615
